Reaction: HMBOA glucoside (MNXM1099727) + UDP (MNXM1102128) = UDP-alpha-D-glucose (MNXM1364019) + 2-Hydroxy-7-methoxy-2H-1,4-benzoxazin-3(4H)-one (MNXM56581)
Not balanced or not checked.

The same reaction in each source database:
- SABIO-RK: UDP-D-glucose + HMBOA = UDP + HMBOA glucoside

Names: 2,4-dihydroxy-7-methoxy-2H-1,4-benzoxazin-3(4H)-one 2-D-glucosyltransferase
EC numbers: 2.4.1.202 (2,4-dihydroxy-7-methoxy-2H-1,4-benzoxazin-3(4H)-one 2-D-glucosyltransferase)
Source identifiers: SABIO-RK 14391
MetaNetX MNXR172268
